Text mining of the figure suggests these Homo sapiens genes: CALCR, HTR2A, LPA, LEPR, PLAT, PRL

Caption: The iLOCi detected genes from BD and their maps in 'neuroactive ligand-receptor interaction' pathway. The KEGG pathway diagram [] shows the mapping of BD-associated genes identified among 1000 top ranked iLOCi pairs in 'neuroactive ligand-receptor interaction' KEGG pathway. The gene families containing the genes previously reported in HuGE Navigator database and the novel disease genes are highlighted in the red boxes and the blue boxes, respectively, with their associated gene names.
Paper: iLOCi: a SNP interaction prioritization technique for detecting epistasis in genome-wide association studies. Jittima Piriyapongsa, et al. BMC Genomics. 2012;13(Suppl 7):S2-S2. PMC3521387, Figure 7
Pathway figure: ILOCi detected genes from BD and their maps in 'neuroactive ligand-receptor interaction' pathway
